MNXR202893: alpha-L-rhamnosyl-(1->4)-beta-D-glucuronate lyase

Reaction: L-rhamnopyranose + 4-deoxy-L-threo-hex-4-enopyranuronate = alpha-L-rhamnosyl-(1->4)-D-glucuronate
Mass and charge balanced.
Compounds:
- L-rhamnopyranose (MNXM1364300; chebi:62346), C6H12O5, charge 0, SMILES C[C@@H]1OC(O)[C@H](O)[C@H](O)[C@H]1O
- 4-deoxy-L-threo-hex-4-enopyranuronate (MNXM729034; chebi:195277), C6H7O6, charge -1, SMILES O=C([O-])C1=C[C@H](O)[C@@H](O)C(O)O1
- alpha-L-rhamnosyl-(1->4)-D-glucuronate (MNXM1410571; chebi:229550), C12H19O11, charge -1, SMILES C[C@@H]1O[C@@H](O[C@H]2[C@H](O)[C@@H](C(=O)[O-])OC(O)[C@@H]2O)[C@H](O)[C@H](O)[C@H]1O
EC numbers: 4.2.2.28 (alpha-L-rhamnosyl-(1->4)-beta-D-glucuronate lyase)

The same reaction in each source database:
- Rhea 78755: alpha-L-rhamnosyl-(1->4)-D-glucuronate = 4-deoxy-L-threo-hex-4-enopyranuronate + L-rhamnopyranose
